Hexamethonium
Rattus norvegicus, Comparative Toxicogenomics Database, MeSH D018738

Interactions in context:
- Hexamethonium promotes the reaction [Dexamethasone results in increased activity of AVP protein] (PMID 3346065)
- Hexamethonium results in decreased activity of [CHRNA3 protein binds to CHRNB4 protein] (PMID 9687574)
- Hexamethonium inhibits the reaction [Hydrochloric Acid results in increased expression of FOS protein] (PMID 12588467)
- Hexamethonium inhibits the reaction [[Nicotine co-treated with Butylhydroxybutylnitrosamine] results in increased expression of MKI67 protein] (PMID 29501575)
- Hexamethonium inhibits the reaction [Nicotine results in increased expression of NPY mRNA] (PMID 2233698)
- Hexamethonium inhibits the reaction [[Nicotine co-treated with Butylhydroxybutylnitrosamine] results in increased expression of STAT3 protein modified form] (PMID 29501575)

Effects on cell and tissue processes:
- Hexamethonium affects regulation of blood pressure, in Blood Vessels (PMID 1970267)
- Hexamethonium inhibits the reaction [Nicotine affects regulation of blood pressure], in Blood Vessels (PMID 7296375)
- Hexamethonium inhibits the reaction [Nicotine results in decreased regulation of blood pressure], in Kidney, Blood Vessels (PMID 18533147)
- Hexamethonium inhibits the reaction [Ouabain results in increased regulation of blood pressure], in Cardiovascular System (PMID 7911450)
- Hexamethonium results in decreased regulation of blood pressure, in Arteries (PMID 4396129)
- Hexamethonium inhibits the reaction [Nicotine results in decreased regulation of heart rate], in Heart (PMID 7296375)
- Hexamethonium inhibits the reaction [Ouabain results in increased regulation of heart rate], in Cardiovascular System (PMID 7911450)
- Hexamethonium results in decreased response to toxic substance, in Urinary Bladder (PMID 29501575)
- [Hexamethonium results in decreased response to toxic substance] which results in decreased susceptibility to Nicotine, in Urinary Bladder (PMID 29501575)
- Hexamethonium inhibits the reaction [Nicotine results in increased vasodilation], in Mesenteric Arteries (PMID 10882393)
